A glycan

Properties
Mass: 2004.8
Composition: (GlcNAc)1 (Man)11

Name of this glycan: (GlcNAc)1 (Man)11
KEGG glycan G02734

Cross-references
CCSD
GlyTouCan: G18263DZ
JCGGDB: JCGG-STR009704
